you-gui-wan
Mus musculus, Comparative Toxicogenomics Database, MeSH C502768

Interactions in context:
- you-gui-wan inhibits the reaction [Antigens, Dermatophagoides results in increased expression of IL13 mRNA] (PMID 36610671)
- you-gui-wan inhibits the reaction [Antigens, Dermatophagoides results in increased expression of IL4 mRNA] (PMID 36610671)
- you-gui-wan inhibits the reaction [Antigens, Dermatophagoides results in increased expression of IL6 mRNA] (PMID 36610671)
- you-gui-wan inhibits the reaction [Antigens, Dermatophagoides results in increased expression of PTGS2 mRNA] (PMID 36610671)
- you-gui-wan inhibits the reaction [Antigens, Dermatophagoides results in increased expression of TNF mRNA] (PMID 36610671)
